# Bradanicline hydrochloride (USAN)
KEGG drug D10693

Properties
* Formula: C22H23N3O2. HCl
* Exact mass: 397.1557
* Mol weight: 397.90

Efficacy
* Dementia therapeutic agent, Nicotinic acetylcholine receptor agonist

Targets
* CHRNA7

Pathways of the targets
* Neuroactive ligand-receptor interaction (hsa04080)
* Cholinergic synapse (hsa04725)
* Nicotine addiction (hsa05033)

Classification
* Target-based classification of drugs > Ion channels > Ligand-gated ion channels > Acetylcholine (nicotinic) > CHRNA7

Comment
* Cognitive and memory enhancement
* Chemical structure group: DG01849

Cross-references
* CAS: 1111941-90-2
* PubChem: 254741654
